Lipoprotein biosynthesis (signal peptide cleavage) in Rickettsia akari (strain Hartford)

Class: Protein modification

Member: Lipoprotein signal peptidase, gene lspA (A1C_03040), UniProt A8GNC3, EC 3.4.23.36
  Release of signal peptides from bacterial membrane prolipoproteins. Hydrolyzes -Xaa-Yaa-Zaa-|-(S,diacylglyceryl)Cys-, in which Xaa is hydrophobic (preferably Leu), and Yaa (Ala or Ser) and Zaa (Gly or Ala) have small, neutral side chains.
  Location: Cell inner membrane; Multi-pass membrane protein
  Evidence for the pathway: by sequence model
